Reaction catalysed:
- lupan-3beta,20-diol = (S)-2,3-epoxysqualene + H2O
Rhea reactions: lupan-3beta,20-diol = (S)-2,3-epoxysqualene + H2O (RHEA:31351)

Swiss-Prot proteins (1 in 1 organisms):
- Arabidopsis thaliana (Mouse-ear cress): LUP1 (Q9C5M3)

This is EC 4.2.1.128, lupan-3beta,20-diol synthase.
Class: Lyases (EC 4.-.-.-) > Carbon-oxygen lyases (EC 4.2.-.-) > Hydro-lyases (EC 4.2.1.-)
Comments:
- The reaction occurs in the reverse direction.
- The recombinant enzyme from Arabidopsis thaliana gives a 1:1 mixture of lupeol and lupan-3beta,20-diol with small amounts of beta-amyrin, germanicol, taraxasterol and psi-taraxasterol.
- See EC 5.4.99.41.
